sigma factor RpoH heat-shock sigma factor (rpoH, PA0376)

Organism: Pseudomonas aeruginosa PAO1
Location: Cytoplasmic
General function: regulation of transcription, DNA-templated, DNA-templated transcription, initiation
Specific function: DNA binding, sequence-specific DNA binding transcription factor activity